Kinetic measurements of one enzymatic reaction
Arabidopsis thaliana: Acting on phosphorus-nitrogen bonds (EC 3.9.1), FHIT (F4KEV7). Source: Fhit proteins can also recognize substrates other than dinucleoside polyphosphates (PMID 18694747).
  - forward direction; recombinant; pH 6.8, 30 °C; kcat 1.27 s^-1, Km(Adenosine 5'-phosphoramidate) 3e-06 ± 7e-07 M, concentration(Adenosine 5'-phosphoramidate) 1e-06 to 1.5e-05 M
  - forward direction; inhibited by Adenylylsulfate; rate law Competitive inhibition; recombinant; pH 6.5, 30 °C; concentration(Adenosine 5'-phosphoramidate) 2.75e-06 M, Ki(Adenylylsulfate) 7.1e-06 ± 1.6e-06 M
  - forward direction; inhibited by P1,P3-Bis(5'-adenosyl) triphosphate; rate law Competitive inhibition; recombinant; pH 6.5, 30 °C; Ki(P1,P3-Bis(5'-adenosyl) triphosphate) 2.1e-06 ± 2e-07 M, concentration(Adenosine 5'-phosphoramidate) 2.75e-06 M
  - forward direction; inhibited by Adenosine 5'-O-(gamma-fluorotriphosphate); rate law Competitive inhibition; recombinant; pH 6.5, 30 °C; Ki(Adenosine 5'-O-(gamma-fluorotriphosphate)) 0.000235 ± 3.5e-05 M, concentration(Adenosine 5'-phosphoramidate) 2.75e-06 M
  - forward direction; inhibited by Adenosine monophosphofluoridate; rate law Competitive inhibition; recombinant; pH 6.5, 30 °C; concentration(Adenosine 5'-phosphoramidate) 2.75e-06 M, Ki(Adenosine monophosphofluoridate) 1.82e-05 ± 7e-07 M
  - forward direction; inhibited by AMP; rate law Competitive inhibition; recombinant; pH 6.5, 30 °C; concentration(Adenosine 5'-phosphoramidate) 2.75e-06 M, Ki(AMP) 0.000113 ± 1.8e-05 M
  - forward direction; inhibited by ADP; rate law Competitive inhibition; recombinant; pH 6.5, 30 °C; concentration(Adenosine 5'-phosphoramidate) 2.75e-06 M, Ki(ADP) 0.00014 ± 2e-05 M
  - forward direction; inhibited by ATP; rate law Competitive inhibition; recombinant; pH 6.5, 30 °C; concentration(Adenosine 5'-phosphoramidate) 2.75e-06 M, Ki(ATP) 0.000145 ± 2.2e-05 M
Homo sapiens: Hydrolases (EC 3), APTX (Q7Z2E3). Source: Aprataxin forms a discrete branch in the HIT (histidine triad) superfamily of proteins with both DNA/RNA binding and nucleotide hydrolase activities (PMID 16547001).
  - forward direction; rate law Michaelis-Menten; recombinant; pH 7, 30 °C; Km(Adenosine 5'-phosphoramidate) 0.0008375 M, concentration(unknown compound) 1e-06 M, kcat 0.0195 s^-1, concentration(Adenosine 5'-phosphoramidate) 0.0001 to 0.0015 M
Homo sapiens: Acting on phosphorus-nitrogen bonds (EC 3.9.1), FHIT (P49789). Source: Fhit proteins can also recognize substrates other than dinucleoside polyphosphates (PMID 18694747).
  - forward direction; recombinant; pH 6.8, 30 °C; concentration(Adenosine 5'-phosphoramidate) 1e-06 to 1.5e-05 M, Km(Adenosine 5'-phosphoramidate) 3e-06 ± 7e-07 M, kcat 1.26 s^-1
  - forward direction; inhibited by Adenylylsulfate; rate law Competitive inhibition; recombinant; pH 6.5, 30 °C; Ki(Adenylylsulfate) 1.36e-05 ± 2.2e-06 M, concentration(Adenosine 5'-phosphoramidate) 2.75e-06 M
  - forward direction; inhibited by P1,P3-Bis(5'-adenosyl) triphosphate; rate law Competitive inhibition; recombinant; pH 6.5, 30 °C; Ki(P1,P3-Bis(5'-adenosyl) triphosphate) 1.8e-05 ± 3e-06 M, concentration(Adenosine 5'-phosphoramidate) 2.75e-06 M
  - forward direction; inhibited by AMP; rate law Competitive inhibition; recombinant; pH 6.5, 30 °C; concentration(Adenosine 5'-phosphoramidate) 2.75e-06 M, Ki(AMP) 0.00011 ± 1.5e-05 M

Reaction: H2O + Adenosine 5'-phosphoramidate <-> NH3 + AMP (SABIO-RK)